Kinetic measurements of one enzymatic reaction
Spinacia oleracea: monogalactosyldiacylglycerol synthase (EC 2.4.1.46), MGD A (Q9SM44). Source: Molecular modeling and site-directed mutagenesis of plant chloroplast monogalactosyldiacylglycerol synthase reveal critical residues for activity (PMID 16009708).
  - forward direction; recombinant; pH 7.8, 25 °C; concentration(1,2-Diacyl-sn-glycerol) 0.00016 M, concentration(UDP-D-galactose) 0 to 0.001 M, Km(UDP-D-galactose) 0.00065 ± 0.000146 M
  - forward direction

Reaction: UDP-D-galactose + 1,2-Diacyl-sn-glycerol <-> UDP + 1,2-Diacyl-3-beta-D-galactosyl-sn-glycerol (SABIO-RK)